Zanthoxylum fruit (JP19)
KEGG drug D06733
Also called: Powdered zanthoxylum fruit (JP19)

Properties
* Source: Zanthoxylum piperitum
* Component: Citronellal, Limonene, Geraniol, beta-Phellandrene, Citronellol, alpha-Sanshool, Hydroxy-gamma-sanshool, Quercitrin, Afzelin, Hesperidin, L-beta-Phellandrene, beta-Sanshool, gamma-Sanshool, Hydroxy alpha-sanshool, Sanshoamide, Xanthoxin, Xanthoxinic acid, Hyperine, Campesterol, Stigmasterol, Sitosterol

Efficacy
* Analgesic, Anthelmintic, Antibacterial

Classification
* Therapeutic category of drugs in Japan > 5  Crude drugs and Chinese medicine formulations > 51  Crude drugs > 510  Crude drugs > 5100  Crude drugs
* Risk category of Japanese OTC drugs > Third-class OTC drugs > Crude drugs > Zanthoxylum fruit
* Risk category of Japanese OTC drugs > Third-class OTC drugs > Crude drugs > Xanthoxylum (Zanthoxylum)
* Traditional Chinese Medicine in Japan > Crude drugs > Drugs for warming the interior > Drugs for warming the interior
* Crude drugs > Dicot plants: rosids > Rutaceae (rue family)
* Drugs listed in the Japanese Pharmacopoeia > Crude drugs

Comment
* Rutaceae (rue family) Zanthoxylum fruit
* Major component: Sanshool
* Therapeutic category: 5100
* Product: D06733<JP>

Cross-references
* PubChem: 47208384
